A KEGG ortholog group

## Functional classification
KEGG Orthology (KO) > Brite Hierarchies > Protein families: genetic information processing > DNA repair and recombination proteins
DNA repair and recombination proteins > Eukaryotic type > SSBR (single strand breaks repair) > NER (nucleotide excision repair) > GGR (global genome repair) factors > NER4 complex

Name of this ortholog: DNA repair protein RAD16
KEGG ortholog K15083
Symbol: RAD16

## Genes in model organisms
Saccharomyces cerevisiae (budding yeast): RAD16
Arabidopsis thaliana (thale cress): AT1G02670, AT1G05120
Schizosaccharomyces pombe (fission yeast): rhp16
Oryza sativa japonica (Japanese rice): 4343361

## References
Yu S et al. The yeast Rad7/Rad16/Abf1 complex generates superhelical torsion in DNA that is required for nucleotide excision repair. DNA Repair (Amst) 3:277-87 (2004) doi:10.1016/j.dnarep.2003.11.004
